Organism: Bos taurus
Type: enzyme
General function: Involved in nucleic acid binding

## Associated metabolites
trans-Aconitic acid; Zinc

Protein: ZCCHC9 protein (gene ZCCHC9, UniProt A6H756, BMDBP01684)